nefazodone
Mus musculus, Comparative Toxicogenomics Database, MeSH C051752

Interactions in context:
- nefazodone affects the activity of [KCNJ3 mRNA co-treated with KCNJ5 mRNA] (PMID 22164246)
- nefazodone affects the activity of [KCNJ3 mRNA co-treated with KCNJ6 mRNA] (PMID 22164246)
